Relations of Homo sapiens CCP110 in PhosphoSitePlus, through Pathway Commons

CCP110 has its phosphorylation controlled by CDK2 [PMID 12361598, 19413330, 19690332, 20363803, 20860994, 21712546 and 16 more]; PLK4 [PMID 28562169].